Left side:
- N-propanoyltaurine [N-propanoyltaurine(1−)]: CHEBI:231795; formula C5H10NO4S, charge -1; SMILES CCC(=O)NCCS(=O)(=O)[O-]
- H2O [water]: CHEBI:15377; formula H2O, charge 0; SMILES O
Right side:
- propanoate [propionate]: CHEBI:17272; formula C3H5O2, charge -1; SMILES CCC(=O)[O-]
- taurine [taurine zwitterion]: CHEBI:507393; formula C2H7NO3S, charge 0; SMILES [NH3+]CCS(=O)(=O)[O-]
Reaction SMILES (left to right): CCC(=O)NCCS(=O)(=O)[O-].[H]O[H]>>CCC(=O)[O-].[NH3+]CCS(=O)(=O)[O-]
Status: approved, chemically balanced.

Enzymes curated in Swiss-Prot (10 proteins, 10 organisms):
- Mus musculus (Mouse): Pter, N-acetyltaurine hydrolase (Q60866; physiological direction left-to-right; experimental; PMID:39112712)
- Bos taurus (Bovine): PTER, N-acetyltaurine hydrolase (A6QLJ8; physiological direction left-to-right; by similarity)
- Danio rerio (Zebrafish) (Brachydanio rerio): pter, N-acetyltaurine hydrolase (Q0P3Z2; physiological direction left-to-right; by similarity)
- Homo sapiens (Human): PTER, N-acetyltaurine hydrolase (Q96BW5; physiological direction left-to-right; by similarity)
- Pongo abelii (Sumatran orangutan) (Pongo pygmaeus abelii): PTER, N-acetyltaurine hydrolase (Q5R5E9; physiological direction left-to-right; by similarity)
- Rattus norvegicus (Rat): Pter, N-acetyltaurine hydrolase (Q63530; physiological direction left-to-right; by similarity)
- Salmo salar (Atlantic salmon): pter, N-acetyltaurine hydrolase (B5X4Y9; physiological direction left-to-right; by similarity)
- Tetraodon nigroviridis (Spotted green pufferfish) (Chelonodon nigroviridis): pter, N-acetyltaurine hydrolase (Q4RWX9; physiological direction left-to-right; by similarity)
- Xenopus laevis (African clawed frog): pter, N-acetyltaurine hydrolase (Q7SZS2; physiological direction left-to-right; by similarity)
- Xenopus tropicalis (Western clawed frog) (Silurana tropicalis): pter, N-acetyltaurine hydrolase (A9JTS9; physiological direction left-to-right; by similarity)

Literature: PMID:39112712

These participants make up RHEA:81111: N-propanoyltaurine + H2O = propanoate + taurine
